Galactoside 2-alpha-L-fucosyltransferase 2 (gene FUT2, UniProt Q10981, HMDBP00466, locus 19q13.3); also called Alpha(1,2)FT 2, Fucosyltransferase 2, GDP-L-fucose:beta-D-galactoside 2-alpha-L-fucosyltransferase 2, SE2, Se, Secretor blood group alpha-2-fucosyltransferase, Secretor factor

Organism: Homo sapiens
Type: enzyme
EC: 2.4.1.69, 2.4.1.344
Location: Single-pass type II membrane protein; Golgi apparatus; Golgi stack membrane
General function: Involved in galactoside 2-alpha-L-fucosyltransferase activity
Specific function: Creates a soluble precursor oligosaccharide FuC-alpha ((1,2)Galbeta-) called the H antigen which is an essential substrate for the final step in the soluble A and B antigen synthesis pathway. H and Se enzymes fucosylate the same acceptor substrates but exhibit different Km values.
Domains: Glyco_transf_11 (PF01531)

Reactions
GDP-L-fucose + beta-D-galactosyl-(1->3)-N-acetyl-beta-D-glucosaminyl-(1->3)-beta-D-galactosyl-(1->4)-beta-D-glucosyl-(1<->1)-ceramide = Guanosine diphosphate + alpha-L-fucosyl-(1->2)-beta-D-galactosyl-(1->3)-N-acetyl-beta-D-glucosaminyl-(1->3)-beta-D-galactosyl-(1->4)-beta-D-glucosyl-(1<->1)-ceramide (experimental data)
GDP-L-fucose + Galactosylgloboside = GDP+Globo-H (experimental data; R05968)
GDP-L-fucose + Paragloboside = GDP+IV2Fuc-nLc4Cer (experimental data; R06024)
GDP-L-fucose + nLc5Cer = GDP+Type II B antigen (experimental data; R06027)
GDP-L-fucose+ = GDP+Type IIIH glycolipid (experimental data; R06031)
GDP-L-fucose + nLc6Cer = GDP+VI2Fuc-nLc6 (experimental data; R06035)
GDP-L-fucose+ = GDP+ (experimental data; R06041)
GDP-L-fucose + iso-nLc8Cer = GDP+Monofucosyllactoisooctaosylceramide (experimental data; R06085)
GDP-L-fucose + Monofucosyllactoisooctaosylceramide = GDP+ (experimental data; R06086)
GDP-L-fucose + Lc4Cer = GDP+IV2Fuc-Lc4Cer (experimental data; R06156)
GDP-L-fucose+ = GDP+Type IB glycolipid (experimental data; R06170)

Pathways
Glycosphingolipid biosynthesis - globo and isoglobo series (map00603); Glycosphingolipid biosynthesis - lacto and neolacto series (map00601); protein glycosylation

Associated metabolites
Guanosine diphosphate; GDP-L-fucose; Globo-H

Gene Ontology
Biological process: protein glycosylation; L-fucose catabolic process
Cellular component: integral to Golgi membrane; Golgi cisterna membrane
Component: cell part; organelle; membrane-bounded organelle; intracellular membrane-bounded organelle; membrane; golgi apparatus
Function: catalytic activity; transferase activity; transferase activity, transferring glycosyl groups; transferase activity, transferring hexosyl groups; fucosyltransferase activity; alpha(1,2)-fucosyltransferase activity; galactoside 2-alpha-l-fucosyltransferase activity
Molecular function: galactoside 2-alpha-L-fucosyltransferase activity
Process: metabolic process; primary metabolic process; carbohydrate metabolic process

References
PMID 15489334, PMID 7876235, PMID 8621666, PMID 9219535, PMID 8755920, PMID 9760207, PMID 18776911